Cers6 (MGI:MGI:2442564)
GO-CAM causal activity model. Organism: Mus musculus.

Annotated activities:
- Cers6 acts causally upstream of or within ceramide biosynthetic process [PMID 15823095]
- Cers6 acts causally upstream of or within sphingolipid biosynthetic process [PMID 15823095]
- Cers6 has sphingosine N-acyltransferase activity [PMID 15823095]
Other statements:
- Cers6 (located in endoplasmic reticulum) [PMID 15823095]